Role of ABL Family Kinases in Cancer: from Leukemia to Solid Tumors
Role of ABL Family Kinases in Cancer: from Leukemia to Solid Tumors. Emileigh K. Greuber, et al. Nat Rev Cancer. ;13(8):559-571. PMC3935732, F4

Activation of ABL kinases downstream of hyperactive RTKs, chemokine receptors and Src kinases, or in response to oxidative stress promotes cancer cell invasion by direct or indirect activation of actin regulatory proteins such as cortactin, N-WASP, Abl interactor 1 (Abi1), WAVE, CrkL, HEF1/NEDD9, and the Rac GTPase, , -, . ABL kinases regulate MT1-MMP localization and activity. ABL2 interacts with MT1-MMP promoting its phosphorylation, and ECM degradation. One or both ABL kinases are required for cancer cell invasion depending on the cellular context, . ABL kinases also regulate cancer cell invasion by modulating expression of several MMPs and other genes involved in EGFR-mediated invasion, . ABL1 regulates MMP1 expression through a STAT3-dependent pathway, and ABL2 regulates the expression of MMP1, MMP3, and MT1-MMP through yet to be identified transcription factors. Solid lines indicate direct links between ABL and target proteins; dotted lines indicate indirect links.

Candidate Homo sapiens genes, from OCR of the figure and alias matching: CXCR4, SRC, CRKL, STAT3, MMP1
